Events in order:
1. Key event: Increased, Energetic demands and therefore metabolic stress [individual level]
2. Key event: Abnormal, Foraging activity and behavior [individual level]
3. Key event: Weakened, Colony [population level]
4. Adverse outcome: Death/Failure, Colony [population level]

Causal links:
- Increased, Energetic demands and therefore metabolic stress leads to Abnormal, Foraging activity and behavior (adjacent)
- Abnormal, Foraging activity and behavior leads to Weakened, Colony (adjacent)
- Weakened, Colony leads to Death/Failure, Colony (adjacent)

Name: Nosema infection increases energetic demands leading to colony loss/failure
Adverse outcome pathway 183, AOP-Wiki. Short name: Nosema to energy to colony loss/failure